A 443654
Homo sapiens, Comparative Toxicogenomics Database, MeSH C504035

Effects on cell and tissue processes:
- A 443654 results in increased positive regulation of cell death, in Mammary Glands, Human, Cell Line, Tumor (PMID 25330770)
